Sporulation-specific glucan 1,3-beta-glucosidase (SPR1, YOR190W, UniProt P32603); also called Exo-1,3-beta-glucanase

Organism: Saccharomyces cerevisiae S288C
EC: 3.2.1.58
Location: Secreted
General function: Involved in hydrolase activity, hydrolyzing O-glycosyl compounds
Specific function: Probably involved in the processes of spore formation and contributes to ascospore thermoresistance by participating in the morphogenesis of ascospore walls. The enzyme may do this by modifying glucan linkages in the developing ascospore wall, thus strengthening it or lending it plasticity

Reactions:
Alpha-D-Glucose + 1,3-beta-D-Glucan <=> 1,3-beta-D-Glucan + water

Pathways:
Starch and sucrose metabolism (PW002481); Starch and sucrose metabolism (ec00500)

Metabolites:
Alpha-D-Glucose; D-Glucose; water; 1,3-beta-D-Glucan

Gene Ontology:
Function: binding; ion binding; cation binding; hydrolase activity; hydrolase activity, acting on glycosyl bonds; hydrolase activity, hydrolyzing O-glycosyl compounds; catalytic activity
Process: primary metabolic process; carbohydrate metabolic process; metabolic process

References:
PMID 8419289, PMID 8509335, PMID 9169874, PMID 17322287